A novel computational model of the human ventricular action potential and Ca transient (CellML model, repository ModelEngineering/ExplorerSB)

Publication: PMID 19835882

This CellML model is part of a CellML 1.1 model, this segment contain the 'pace2' stimulus protocol. The units are consistent throughout and it runs in OpenCell to recreate the published results.
ABSTRACT: We have developed a detailed mathematical model for Ca handling and ionic currents in the human ventricular myocyte. Our aims were to: (1) simulate basic excitation-contraction coupling phenomena; (2) use realistic repolarizing K current densities; (3) reach steady-state. The model relies on the framework of the rabbit myocyte model previously developed by our group, with subsarcolemmal and junctional compartments where ion channels sense higher [Ca] vs. bulk cytosol. Ion channels and transporters have been modeled on the basis of the most recent experimental data from human ventricular myocytes. Rapidly and slowly inactivating components of I(to) have been formulated to differentiate between endocardial and epicardial myocytes. Transmural gradients of Ca handling proteins and Na pump were also simulated. The model has been validated against a wide set of experimental data including action potential duration (APD) adaptation and restitution, frequency-dependent increase in Ca transient peak and [Na](i). Interestingly, Na accumulation at fast heart rate is a major determinant of APD shortening, via outward shifts in Na pump and Na-Ca exchange currents. We investigated the effects of blocking K currents on APD and repolarization reserve: I(Ks) block does not affect the former and slightly reduces the latter; I(K1) blockade modestly increases APD and more strongly reduces repolarization reserve; I(Kr) blockers significantly prolong APD, an effect exacerbated as pacing frequency is decreased, in good agreement with experimental results in human myocytes. We conclude that this model provides a useful framework to explore excitation-contraction coupling mechanisms and repolarization abnormalities at the single myocyte level.
The original paper reference is cited below:
A novel computational model of the human ventricular action potential and Ca transient, Eleonora Grandi, Francesco S. Pasqualini, Donald M. Bers, 2010, Journal of Molecular and Cellular Cardiology, volume 48, 112-121. PubMed ID: 19835882

Component Protocol
  I_app = {12 if rem(time + 900, 500) <= 5 and time > 5000 and time < 10000; 12 if rem(time + 900, 2000) <= 5 and (time <= 5000 or time >= 10000); otherwise 0}